Reaction catalysed:
- methanol + A = formaldehyde + AH2
Rhea reactions: methanol + A = formaldehyde + AH2 (RHEA:33571)
Cofactors recorded on its proteins: Mg(2+) (3), Zn(2+) (3), NADPH (3)

Swiss-Prot proteins (3 in 3 organisms):
- Amycolatopsis methanolica: mno (Q9RCG0)
- Mycobacterium sp. (strain DSM 3803 / JC1): C5MRT8
- Rhodococcus erythropolis (Arthrobacter picolinophilus): thcE (Q53062)

This is EC 1.1.99.37, methanol dehydrogenase (nicotinoprotein).
Other names: NDMA-dependent methanol dehydrogenase; nicotinoprotein methanol dehydrogenase
Class: Oxidoreductases (EC 1.-.-.-) > Acting on the CH-OH group of donors (EC 1.1.-.-) > With other acceptors (EC 1.1.99.-)
Comments:
- Nicotinoprotein methanol dehydrogenases have a tightly bound NADP+/NADPH cofactor that does not dissociate during the catalytic process.
- Instead, the cofactor is regenerated by a second substrate or electron carrier.
- While the in vivo electron acceptor is not known, N,N-dimethyl-4-nitrosoaniline (NDMA) can serve this function in vitro.
- The enzyme has been detected in several Gram-positive methylotrophic bacteria, including Amycolatopsis methanolica, Rhodococcus rhodochrous and Rhodococcus erythropolis.
- These enzymes are decameric, and possess a 5-fold symmetry.
- Some of the enzymes can also dismutate formaldehyde to methanol and formate.
